FAF2 (Homo sapiens): relations recorded in Comparative Toxicogenomics Database
Gene-to-gene relations here were derived automatically, often by joining two papers through a shared chemical. They need not mean that one gene acts on the other.

FAF2 has its expression controlled by FGF2 [PMID 37664457].
FAF2 is affected by Arsenic [PMID 25304211]; Bisphenol B [PMID 34186270]; Lactic Acid [PMID 30851411]; Silver [PMID 26014281]; atrazine [PMID 22378314]; benzo[a]pyrene [PMID 30157460]; bisphenol A [PMID 34186270]; bisphenol F [PMID 34186270]; cobalt dichloride [PMID 19376846]; copper(II) sulfate [PMID 19549813]; cyclosporin A [PMID 20106945]; doxorubicin [PMID 29803840]; ivermectin [PMID 32959892]; methotrexate [PMID 24449571]; sodium arsenite [PMID 29319823]; testosterone enanthate [PMID 17440010]; tetrahydropalmatine [PMID 20109541]; thimerosal [PMID 27188386]; valproic acid [PMID 29154799]; vorinostat [PMID 27188386].
FAF2 is in a complex with VCP [PMID 14681455, 22232657, 28819009, 35408984, 36825201].